Reaction: S-Adenosyl-L-methionine + 4-Demethylpremithramycinone <-> H+ + S-Adenosyl-L-homocysteine + Premithramycinone (SABIO-RK)
Pathways: Biosynthesis of secondary metabolites; Biosynthesis of type II polyketide products; Metabolic pathways
KEGG Reaction: R06715